Relations of Homo sapiens PPAN in Comparative Toxicogenomics Database, through Pathway Commons
This database curates links between chemicals and genes. Its gene-to-gene pairs are inferred by rule, often only because both genes are linked to the same chemical, so the cited papers may not show a direct effect.

PPAN has its state changed by OGA.
PPAN is affected by 17beta-estradiol [PMID 23019147, 31614463]; 2,3,7,8-tetrachlorodibenzodioxine [PMID 19684285, 19770486]; Arsenic [PMID 25304211]; CGP 52608 [PMID 28238834]; Copper [PMID 20971185]; FR900359 [PMID 37730182]; N(alpha)-methyl-L-tryptophan [PMID 31054353]; acrylamide [PMID 32763439]; alpha phellandrene [PMID 25075043]; beauvericin [PMID 29203277]; benzo[a]pyrene [PMID 27901495]; cisplatin [PMID 27392435]; cycloheximide [PMID 19684285]; cyclosporin A [PMID 19770486, 20106945, 25562108, 25596134]; enzyme inhibitor [PMID 23301498]; ethyl methanesulfonate [PMID 23649840]; formaldehyde [PMID 20655997]; genistein [PMID 23019147]; hydrogen peroxide [PMID 20044591]; methyl methanesulfonate [PMID 23649840]; nickel atom [PMID 25583101]; ozone [PMID 35430440]; ribonucleotide; silicon dioxide [PMID 25895662]; sodium arsenite [PMID 20371982].
PPAN is affected by temozolomide [PMID 31758290]; testosterone [PMID 33359661]; urethane [PMID 28818685]; valproic acid [PMID 19136453, 21427059, 22083351, 29154799].
PPAN is in a complex with RORA.